RHO GTPases activate IQGAPs

Organism: Homo sapiens
Source: Reactome R-HSA-5626467

IQGAPs constitute a family of scaffolding proteins characterized by a calponin homology (CH) domain, a polyproline binding region (WW domain), a tandem of four IQ (isoleucine and glutamine-rich) repeats and a RAS GTPase-activating protein-related domain (GRD). Three IQGAPs have been identified in human, IQGAP1, IQGAP2 and IQGAP3. The best characterized is IQGAP1 and over 90 proteins have been reported to bind to it. IQGAPs integrate multiple signaling pathways and coordinate a large variety of cellular activities (White et al. 2012). IQGAP proteins IQGAP1, IQGAP2 and IQGAP3, bind activated RHO GTPases RAC1 and CDC42 via their GRD and stabilize them in their GTP-bound state (Kuroda et al. 1996, Swart-Mataraza et al. 2002, Wang et al. 2007). IQGAPs bind F-actin filaments via the CH domain and modulate cell shape and motility through regulation of G-actin/F-actin equilibrium (Brill et al. 1996, Fukata et al. 1997, Bashour et al. 1997, Wang et al. 2007, Pelikan-Conchaudron et al. 2011). Binding of IQGAPs to F-actin is inhibited by calmodulin binding to the IQ repeats (Bashour et al. 1997, Pelikan-Conchaudron et al. 2011). Based on IQGAP1 studies, IQGAPs presumably function as homodimers (Bashour et al. 1997).
IQGAP1 is involved in the regulation of adherens junctions through its interaction with E-cadherin (CDH1) and catenins (CTTNB1 and CTTNA1) (Kuroda et al. 1998, Hage et al. 2009). IQGAP1 contributes to cell polarity and lamellipodia formation through its interaction with microtubules (Fukata et al. 2002, Suzuki and Takahashi 2008).
Evidence (PubMed): 17244649, 9199170, 11948177, 22182509, 8798539, 9368021, 21730051, 8756646

Parent pathway: RHO GTPase Effectors

Steps, following the curated links (steps without a link are placed after those that make their inputs):

1. GTP-bound RAC1 and CDC42 bind IQGAPs
Inputs: Active RAC1/CDC42 [plasma membrane] + IQGAP [cytosol]
Outputs: RAC1,CDC42:GTP:IQGAPs [plasma membrane]
IQGAP proteins IQGAP1, IQGAP2 and IQGAP3, bind Rho GTPases RAC1 and CDC42 via the RAS GTPase-activating protein-related domain (GRD) of IQGAPs. Although the GRDs are homologous to the RAS-specific GAP (GTPase activating protein) domains, they do not possess GAP activity. Instead, they increase the amount of activated CDC42 and RAC1 in the cell by stabilizing them in the GTP-bound state (Kuroda et al. 1996, Swart-Mataraza et al. 2002, Wang et al. 2007, Pelikan-Conchaudron et al. 2011).
Where:
  Active RAC1/CDC42 = any of CDC42-GTP, RAC1:GTP
  CDC42-GTP = complex of GTP, CDC42
  RAC1:GTP = complex of GTP, RAC1
  IQGAP = any of 2xIQGAP1, 2xIQGAP2, 2xIQGAP3
  2xIQGAP1 = complex of 2 IQGAP1
  2xIQGAP2 = complex of 2 IQGAP2
  2xIQGAP3 = complex of 2 IQGAP3
  RAC1,CDC42:GTP:IQGAPs = complex of Active RAC1/CDC42, IQGAP
Evidence (PubMed): 17244649, 9199170, 11948177, 8798539, 21730051
Follows, from another pathway: Activation of RAC1 by the PXN:CRK complex (in PTK6 Regulates RHO GTPases, RAS GTPase and MAP kinases)
Followed by: step 3, step 4, step 5

2. IQGAP1 binds CDH1:CTTNB1:CTTNA1 and MEN1
Inputs: 2xIQGAP1 [cytosol] + CDH1 dimer:CTNNB1:CTNNA1 [plasma membrane] + MEN1 [cytosol]
Outputs: CDH1 dimer:CTTNB1:CTTNA1:IQGAP1:MEN1 [plasma membrane]
Negative regulators: RAC1,CDC42:GTP:IQGAPs [plasma membrane] (active unit: Active RAC1/CDC42)
IQGAP1 binds the complex of E-cadherin (CDH1), beta-catenin (CTTNB1) and alpha-catenin (CTTNA1) at adherens junctions (Kuroda et al. 1998, Hage et al. 2009) and this interaction is corroborated by menin (MEN1) (Yan et al. 2009). It is implicated that IQGAP1 binding to CTTNB1 causes CTTNA1 to dissociate from the E-cadherin:catenin complex (Kuroda et al. 1998, Fukata et al. 1999). Binding of IQGAP1 to activated RAC1 or CDC42 competes with IQGAP1 association with the CDH1 dimer:CTTNB1:CTTNA1 complex (Kuroda et al. 1998, Fukata et al. 1999, Yan et al. 2009, Hage et al. 2009). Studies done in pancreatic cell lines found that the binding of IQGAP1 to E-cadherin:catenin complex at adherens junctions increases cell adhesion and decreases cell motility (Yan et al. 2009, Hage et al. 2009). On the contrary, studies done in mouse fibroblasts reported that IQGAP1 binding to E-cadherin:catenin complex and the concomitant displacement of CTTNA1 causes dissociation of adherens junctions (Kuroda et al. 1998, Fukata et al. 1999).
Where:
  CDH1 dimer:CTNNB1:CTNNA1 = complex of CTNNB1, CDH1(155-882):Ca2+ dimer, CTNNA1
  CDH1(155-882):Ca2+ dimer = complex of 10 Ca2+, 2 CDH1(155-882)
  CDH1 dimer:CTTNB1:CTTNA1:IQGAP1:MEN1 = complex of 2xIQGAP1, CDH1 dimer:CTNNB1:CTNNA1, MEN1
Evidence (PubMed): 19737400, 19079338, 9694656, 10473551

3. IQGAPs bind F-actin, which is inhibited by calmodulin
Inputs: F-actin [cytosol] + RAC1,CDC42:GTP:IQGAPs [plasma membrane]
Outputs: RAC1,CDC42:GTP:IQGAP:F-actin [plasma membrane]
Negative regulators: RAC1:GTP,CDC42:GTP:IQGAPs:CALM1:4Ca2+ [plasma membrane] (active unit: CALM1:4Ca2+)
IQGAP proteins IQGAP1, IQGAP2 and IQGAP3 bind F-actin filaments through their calponin homology (CH) domain (Pelikan-Conchaudron et al. 2011, Wang et al. 2007, Bashour et al. 1997, Fukata et al. 1997, Brill et al. 1996). Human IQGAP1 is implicated in cell migration, through regulation of actin filaments (Pelikan-Conchaudron et al. 2011). The regulation of actin filaments by IQGAP2 and IQGAP3 is implicated in axon outgrowth in hippocampal neurons (Wang et al. 2007).
Binding of calmodulin to IQ repeats (isoleucine- and glutamine-rich motifs) of IQGAPs inhibits binding of IQGAPs to F-actin (Bashour et al. 1997, Pelikan-Conchaudron et al. 2011).
Where:
  RAC1,CDC42:GTP:IQGAP:F-actin = complex of F-actin, RAC1,CDC42:GTP:IQGAPs
  RAC1:GTP,CDC42:GTP:IQGAPs:CALM1:4Ca2+ = complex of CALM1:4Ca2+, RAC1,CDC42:GTP:IQGAPs
  CALM1:4Ca2+ = complex of CALM1, 4 Ca2+
Evidence (PubMed): 17244649, 9199170, 9368021, 21730051, 8756646

4. IQGAP1 binds CLIP1 and microtubules
Inputs: RAC1,CDC42:GTP:IQGAP1 [plasma membrane] + CLIP1 [cytosol] + Microtubule [cytosol]
Outputs: RAC1,CDC42:GTP:IQGAP1:CLIP1:microtubule [plasma membrane]
Once bound to activated RAC1 (RAC1:GTP) or CDC42 (CDC42:GTP), IQGAP1 binds CLIP1 (CLIP-170) via the C-terminus of IQGAP1 and the N-terminus of CLIP1. CLIP1 simultaneously interacts with IQGAP1 and the positive end of microtubules. Formation of the RAC1 or CDC42 complex with IQGAP1, CLIP1 and microtubules determines the orientation of microtubules and results in a polarized cellular morphology (Fukata et al. 2002). The RAC1:GTP:IQGAP1:CLIP1 complex is also involved in the regulation of lamellipodia formation and cell invasion in human breast cancer cells (Suzuki and Takahashi 2008).
Where:
  RAC1,CDC42:GTP:IQGAP1 = complex of Active RAC1/CDC42, 2xIQGAP1
  Microtubule = complex of 13 Microtubule protofilament
  RAC1,CDC42:GTP:IQGAP1:CLIP1:microtubule = complex of RAC1,CDC42:GTP:IQGAP1, CLIP1, Microtubule
Evidence (PubMed): 12110184, 18237546

5. IQGAPs bind CALM1
Inputs: CALM1:4Ca2+ + RAC1,CDC42:GTP:IQGAPs
Outputs: RAC1:GTP,CDC42:GTP:IQGAPs:CALM1:4Ca2+
Compartment: plasma membrane
IQGAP proteins IQGAP1, IQGAP2 and IQGAP3 possess IQ repeats (isoleucine- and glutamine-rich motifs) that bind CALM1 (calmodulin) in the presence of calcium ions (Atcheson et al. 2011, Andrews et al. 2012). IQGAP1 also binds the calmodulin-related proteins myosin essential light chain (MLCS1A) and S100B (Atcheson et al. 2011). Calmodulin binding inhibits the association of IQGAPs with the F-actin (Bashour et al. 1997, Pelikan-Conchaudron et al. 2011).
Evidence (PubMed): 21299499, 9199170, 22944912, 21730051

Members (11): CALM1, CDC42, CDH1, CLIP1, CTNNA1, CTNNB1, IQGAP1, IQGAP2, IQGAP3, MEN1, RAC1